Transcription factor: TET2 (tet methylcytosine dioxygenase 2)
Species: Homo sapiens
Database: CollecTRI
Content: signed transcription factor to target gene interactions collected from curated and text-mined resources

Targets with no sign in the literature, counted as activated by default (1):
- FOXP3 (forkhead box P3): IntAct; PMID 23979593
